dendroamide A (cpd22661) in ModelSEED biochemistry

formula C21H24N6O4S2, charge 0, mass 488.0; SMILES Cc1oc2nc1C(=O)N[C@H](C(C)C)c1nc(cs1)C(=O)N[C@H](C)c1nc(cs1)C(=O)N[C@@H]2C; InChIKey MDIRDFOZMJDCMK-GPCCPHFNSA-N

MetaCyc CPD-10393

Formed in:
- H2O [inside] + ATP [inside] + dendroamide A [outside] => ADP [inside] + Phosphate [inside] + H+ [inside] + dendroamide A [inside] (rxn18615, EC 3.6.3.23)